# SPRY1 (sprouty RTK signaling antagonist 1)

Organism: Homo sapiens
Source: PhosphoSitePlus regulatory sites

Modified sites with a known effect (1):
- Y53 phosphorylation: AIRGSNEyTEGPSVV | function: molecular association, regulation; phosphorylation | process: carcinogenesis, inhibited; signaling pathway regulation | protein binding: GRB2 (induced) | note: inhibits Ras-mediated ERK1/2 and AKT phosphorylation and pathways | PMID 32188694

Protein type: Adaptor/scaffold; Inhibitor; Motility/polarity/chemotaxis
UniProt: O43609
